Hydrogen sulfide biosynthesis in Xylella fastidiosa (strain M23)

Class: Sulfur metabolism

Sub-pathway: sulfite from sulfate
Step 3 of 3: Phosphoadenosine 5'-phosphosulfate reductase, gene cysH (XfasM23_0750), UniProt B2IA30, EC 1.8.4.8
  [thioredoxin]-disulfide + sulfite + adenosine 3',5'-bisphosphate + 2 H(+) = [thioredoxin]-dithiol + 3'-phosphoadenylyl sulfate [RHEA:11724]
  Location: Cytoplasm
  Evidence for the pathway: by sequence model

Sub-pathway: hydrogen sulfide from sulfite (NADPH route)
Step 1 of 1: Sulfite reductase [NADPH] hemoprotein beta-component, gene cysI (XfasM23_0751), UniProt B2IA31, EC 1.8.1.2
  hydrogen sulfide + 3 NADP(+) + 3 H2O = sulfite + 3 NADPH + 4 H(+) [RHEA:13801]
  Cofactors: siroheme, [4Fe-4S] cluster
  Evidence for the pathway: by sequence model
